L-Cysteine-Desulfurases (cpd27355) in ModelSEED biochemistry

formula C3H6NOR2S, charge 1; SMILES *[NH2+][C@@H](CS)C(*)=O

Synonyms: -Cys-; Acyl-protein-synthetase; Apo-alpha-Allophycocyanins; Apo-alpha-C-Phycocyanins; Apo-alpha-C-phycoerythrins; Apo-alpha-Phycoerythrocyanins; Apo-alpha-R-Phycocyanins-V; Apo-beta-Allophycocyanins

MetaCyc 1-Cys-Peroxiredoxin-L-cysteine, Acyl-protein-synthetase, Apo-alpha-Allophycocyanins; ChEBI 29950

Formed in:
- H+ + Carboxyadenylated-MPT-synthases + Persulfurated-L-cysteine-desulfurases <=> AMP + L-Cysteine-Desulfurases + Thiocarboxylated-MPT-synthases (rxn22934, EC 2.8.1.11)
- L-Cysteine-Desulfurases-with-Prosequence <=> L-Cysteine-Desulfurases + Peptides (rxn22942, EC 3.4.11.26)
- 2 H+ + Persulfurated-L-cysteine-desulfurases + Sulfur-Acceptors <=> L-Cysteine-Desulfurases + Sulfurated-Sulfur-Acceptors (rxn23022)
- H+ + Adenylated-ThiS-Proteins + Persulfurated-L-cysteine-desulfurases <=> AMP + L-Cysteine-Desulfurases + Thiocarboxyadenylated-ThiS-Proteins (rxn23050)
- Alpha-R-phycocyanin-V-PUB <=> L-Cysteine-Desulfurases + (2R,3E)-phycoerythrobilin (rxn40865, EC 4.4.1.33)
- 3 H2O + Acceptor + TusA-L-cysteine-S-thiosulfonates <=> 3 H+ + 2 Sulfite + Donor-H2 + L-Cysteine-Desulfurases (rxn41240)
- Beta-Phycoerythrocyanins-PCB155 <=> L-Cysteine-Desulfurases + (2R,3E)-phycocyanobilin (rxn41244, EC 4.4.1.30)
- Alpha-C-phycocyanin-PCB84 <=> L-Cysteine-Desulfurases + (2R,3E)-phycocyanobilin (rxn41438, EC 4.4.1.32)
- Beta-Phycoerythrocyanins-PCB84 <=> L-Cysteine-Desulfurases + (2R,3E)-phycocyanobilin (rxn41569, EC 4.4.1.29)
- Protein-L-lysine + S-ubiquitinyl-UCP-RBR-E3-L-cysteine <=> H+ + L-Cysteine-Desulfurases + PROTEIN-N-UBIQUITYL-LYSINE (rxn41876)
- ATP + C15812 + Donor-H2 + tRNA-containing-5-taurinomethyluridine <=> PPi + AMP + H+ + Acceptor + L-Cysteine-Desulfurases + tRNA-with-5-taurinomethyl-2-thiouridine (rxn41889, EC 2.8.1.14)
- C15812 + Unsulfurated-Sulfur-Acceptors <=> L-Cysteine-Desulfurases + Sulfurated-Sulfur-Acceptors (rxn42862)
- Protein-L-lysine + S-ubiquitinyl-E3-independent-E2-Cys <=> H+ + L-Cysteine-Desulfurases + PROTEIN-N-UBIQUITYL-LYSINE (rxn42877, EC 2.3.2.24)
- FeS-Cluster-Co-Chaperones + CD-SP-2Fe2S-Complex <=> L-Cysteine-Desulfurases + Co-chaperone-SP-2Fe2S-Complex (rxn42960)
- alpha-C-phycoerythrins-PEB84 <=> L-Cysteine-Desulfurases + (2R,3E)-phycoerythrobilin (rxn42970)
- N-Terminal amino acid + S-ubiquitinyl-UAP-E1-L-cysteine <=> H+ + L-Cysteine-Desulfurases + N-terminal-ubiquitinyl-proteins (rxn42981, EC 2.3.2.25)
- C15812 + Red-Thioredoxin <=> H2S + L-Cysteine-Desulfurases + Ox-Thioredoxin (rxn42982)
- BCCP-monomers + S-ubiquitinyl-UCP-E2-L-cysteine <=> H+ + L-Cysteine-Desulfurases + PROTEIN-N-UBIQUITYL-LYSINE (rxn43019, EC 2.3.2.n)
- Protein-L-lysine + S-ubiquitinyl-UAP-E1-L-cysteine <=> H+ + L-Cysteine-Desulfurases + PROTEIN-N-UBIQUITYL-LYSINE (rxn43152)
- H+ + (2-aminobenzoyl)acetate + Octanoylated-PqsC <=> CO2 + L-Cysteine-Desulfurases + 1-(2-aminophenyl)decane-1,3-dione (rxn43406)
- C15812 <=> L-Cysteine-Desulfurases (rxn43454)
- Protein-L-lysine + S-ubiquitinyl-UCP-E2-L-cysteine <=> H+ + L-Cysteine-Desulfurases + PROTEIN-N-UBIQUITYL-LYSINE (rxn43851, EC 2.3.2.27, 2.3.2.31)
- Sulfur-Carrier-Proteins-ThiI <=> L-Cysteine-Desulfurases (rxn43884)
- H+ + 2-(hydroxylamino)benzoylacetate + Octanoylated-PqsC <=> CO2 + L-Cysteine-Desulfurases + 2-(hydroxylamino)benzoyloctanoate (rxn43949)
- C15812 + Adenylated-ThiS-Proteins + Donor-H2 <=> AMP + H+ + Acceptor + L-Cysteine-Desulfurases + Thiocarboxyadenylated-ThiS-Proteins (rxn44355, EC 2.8.1.M3)
- Beta-C-phycocyanin-PCB155 <=> L-Cysteine-Desulfurases + (2R,3E)-phycocyanobilin (rxn44360)
- Alpha-Allophycocyanins-PCB84 <=> L-Cysteine-Desulfurases + (2R,3E)-phycocyanobilin (rxn44732)
- N-Terminal amino acid + S-ubi-N-term-specific-UCP-E2-L-cysteine <=> H+ + L-Cysteine-Desulfurases + N-terminal-ubiquitinyl-proteins (rxn44820)
- C15812 + TusE-L-cysteine <=> L-Cysteine-Desulfurases + TusE-S-sulfanylcysteine (rxn45270)
- Mycothiol + Mycothiol-mycoredoxin-mixed-disulfides <=> Mycothione + L-Cysteine-Desulfurases (rxn45572)
- ATP + C15812 + 5-carbo-me-ami-me-ur-34-tRNALeu + Donor-H2 <=> PPi + AMP + H+ + Acceptor + L-Cysteine-Desulfurases + tRNA-containing-5-CarbMeAminome-2-ThioU (rxn45702)
- Protein-L-lysine + S-ubiquitinyl-HECT-E3-UCP-L-cysteine <=> H+ + L-Cysteine-Desulfurases + PROTEIN-N-UBIQUITYL-LYSINE (rxn45705)
- H+ + Malonyl-CoA + anthraniloyl-PqsD <=> CO2 + L-Cysteine-Desulfurases + (2-aminobenzoyl)acetyl-CoA (rxn45786)
- ATP + H+ + C15812 + 16S-rRNA-cytidine1402 + 2 Reduced-ferredoxins <=> PPi + AMP + L-Cysteine-Desulfurases + 2 Oxidized-ferredoxins + 2-Thiocytosine-32-In-tRNAs (rxn45984, EC 2.8.1.M2)
- Beta-C-phycocyanin-PCB82 <=> L-Cysteine-Desulfurases + (2R,3E)-phycocyanobilin (rxn46240)
- C15812 + DsrC-L-Cysteine <=> DsrC-persulfides + L-Cysteine-Desulfurases (rxn46269)
- BCCP-monomers + S-NEDD8-yl-NEDD8-E2-L-cysteine <=> H+ + L-Cysteine-Desulfurases + PROTEIN-N-UBIQUITYL-LYSINE (rxn46509, EC 2.3.2.32)
- C15812 + Carboxyadenylated-MPT-synthases + Donor-H2 <=> AMP + H+ + Acceptor + L-Cysteine-Desulfurases + Thiocarboxylated-MPT-synthases (rxn47008, EC 2.8.1.11)
- Beta-Allophycocyanins-PCB84 <=> L-Cysteine-Desulfurases + (2R,3E)-phycocyanobilin (rxn47126)
- beta-C-phycoerythrins-PEB84 <=> L-Cysteine-Desulfurases + (2R,3E)-phycoerythrobilin (rxn47313)
- Protein-L-lysine + S-SAMP-SAP-E1-L-cysteine <=> H+ + L-Cysteine-Desulfurases + PROTEIN-N-UBIQUITYL-LYSINE (rxn47606)
- H+ + Malonyl-acyl-carrierprotein- + a [RedX acyl-carrier protein]-(1H-pyrrole-2-carbonyl)-L-cysteine <=> CO2 + L-Cysteine-Desulfurases + PigH-3-oxo-3-1H-pyrrol-2-yl-propanoate (rxn57429)
- a [C-phycoerythrin beta-subunit]-Cys48/Cys59-phycoerythrobilin <=> L-Cysteine-Desulfurases + (2R,3E)-phycoerythrobilin (rxn57580)
- peroxiredoxin-(S-hydroxycysteine) + Red-Thioredoxin <=> H2O + L-Cysteine-Desulfurases + Ox-Thioredoxin (rxn57714)
- beta-C-phycoerythrins-PEB84 <=> (3Z)-Phycoerythrobilin + L-Cysteine-Desulfurases (rxn57861)
- C15812 + Adenylated-ThiS-Proteins + Donor-H2 <=> AMP + 2 H+ + Acceptor + L-Cysteine-Desulfurases + a thiocarboxylated-[ThiS sulfur-carrier protein] (rxn57872)
- Carboxyadenylated-MPT-synthases + Donor-H2 + Persulfurated-L-cysteine-desulfurases <=> AMP + H+ + Acceptor + L-Cysteine-Desulfurases + Thiocarboxylated-MPT-synthases (rxn57874)
- a [phycoerythrocyanin alpha-subunit]-Cys84-(15Z)-phycoviolobilin <=> L-Cysteine-Desulfurases + (2R,3E)-phycocyanobilin (rxn58012)
- Proteins-L-Threonines + S-ubiquitinyl-UAP-E1-L-cysteine <=> L-Cysteine-Desulfurases + a [protein]-3-O-ubiquitinyl-L-threonine (rxn58457)
- 2 H2O + S-arsorososulfanethiol-[arsenate reductase] <=> Arsenite + L-Cysteine-Desulfurases (rxn58463)
- Proteins-L-Threonines + S-ubiquitinyl-UCP-E2-L-cysteine <=> L-Cysteine-Desulfurases + a [protein]-3-O-ubiquitinyl-L-threonine (rxn58519)
- ATP + Donor-H2 + Persulfurated-L-cysteine-desulfurases + tRNA-uridine34 <=> PPi + AMP + H+ + Acceptor + L-Cysteine-Desulfurases + tRNA-2-thiouridine34 (rxn58609)
- L-Cysteine-Desulfurases [inside] <=> L-Cysteine-Desulfurases [outside] (rxn59293)
- PROT-CYS + S-ubiquitinyl-UCP-E2-L-cysteine <=> L-Cysteine-Desulfurases + S-ubiquitinyl-UAP-E1-L-cysteine (rxn59814)
- peroxiredoxin-(S-hydroxycysteine) + Donor-H2 <=> H2O + Acceptor + L-Cysteine-Desulfurases (rxn59950)
- Donor-H2 + Persulfurated-L-cysteine-desulfurases + a [bis(guanylyl molybdopterin) cofactor chaperone]-bis(guanylyl molybdopterin) cofactor <=> H2O + Acceptor + L-Cysteine-Desulfurases + sulfo-bis(guanylyl molybdopterin) cofactor (rxn60328)
- GSH + S-(S-glutathionyl)-L-cysteine residue <=> L-Cysteine-Desulfurases (rxn60722)
Consumed in:
- L-Cysteine + L-Cysteine-Desulfurases <=> L-Alanine + H+ + Persulfurated-L-cysteine-desulfurases (rxn26037, EC 2.8.1.7)
- ATP + L-Cysteine-Desulfurases + N-Alkylglycine <=> PPi + AMP + S-NEDD8-yl-NEDD8-E1-L-cysteine (rxn40800, EC 6.2.1.r)
- Octanoyl-CoA + L-Cysteine-Desulfurases <=> CoA + Octanoylated-PqsC (rxn41059)
- ATP + L-Cysteine-Desulfurases + N-Alkylglycine <=> PPi + AMP + S-SAMP-SAP-E1-L-cysteine (rxn41451, EC 6.2.1.55)
- L-Cysteine-Desulfurases + 5-carboxy-1-(5-O-phospho-beta-D-ribofuranosyl)pyridin-1-ium-3-carbonyl adenylate <=> AMP + H+ + CPD-20511 (rxn41707)
- L-Cysteine + L-Cysteine-Desulfurases <=> L-Alanine + C15812 (rxn42413)
- S-Adenosyl-L-methionine + L-Cysteine-Desulfurases <=> S-Adenosyl-homocysteine + H+ + Protein-S-methyl-L-cysteine (rxn42488, EC 2.1.1.318)
- arseno-mycothiol + L-Cysteine-Desulfurases <=> Arsenite + Mycothiol-mycoredoxin-mixed-disulfides (rxn42656, EC 1.20.4.3)
- ATP + L-Cysteine-Desulfurases + P2CMN <=> PPi + AMP + 2 H+ + Thyroglobulin-aminoacrylates + PCTMN (rxn42969, EC 4.4.1.37)
- ATP + L-Cysteine-Desulfurases + Long-Chain-Fatty-Acids <=> PPi + AMP + LuxE-long-chain-fatty-acyl-L-cysteine (rxn43444, EC 6.2.1.19)
- NADP + L-Cysteine-Desulfurases + Long-Chain-Aldehydes <=> NADPH + H+ + LuxE-long-chain-fatty-acyl-L-cysteine (rxn43628)
- O2 + L-Cysteine-Desulfurases + 2 Thiols <=> H2O + 2 H+ + H2S + Disulfides + Protein-formylglycine (rxn44053, EC 1.8.3.7)
- L-Cysteine-Desulfurases + SAMP-C-Terminal-adenylate <=> AMP + H+ + S-SAMP-SAP-E1-L-cysteine (rxn44545)
- Mercaptopyruvate + L-Cysteine-Desulfurases <=> Pyruvate + C15812 (rxn44822)
- Sulfite + L-Cysteine-Desulfurases <=> H2O + SoxY-Systeine-Sulfinate (rxn44842)
- L-1-PHOSPHATIDYL-GLYCEROL + L-Cysteine-Desulfurases <=> H+ + DL-Glyceryl 1-phosphate + a [prolipoprotein]-S-1,2-diacyl-sn-glyceryl-L-cysteine (rxn45211, EC 2.5.1.145)
- H2S2O3 + 2 Cytochromes-C-Oxidized + L-Cysteine-Desulfurases <=> 2 H+ + 2 Cytochromes-C-Reduced + SoxY-Thiocysteine-Sulfate (rxn45544)
- Tetrathionate + Acceptor + 2 L-Cysteine-Desulfurases <=> Donor-H2 + 2 DsrE3A-L-cysteine-S-thiosulfonates (rxn46239)
- ATP + L-Cysteine-Desulfurases + N-Alkylglycine <=> PPi + AMP + S-ubiquitinyl-UAP-E1-L-cysteine (rxn47339, EC 6.2.1.45)
- L-Cysteine-Desulfurases + 1-(5-O-phospho-beta-D-ribofuranosyl)-5-(sulfanylcarbonyl)pyridin-1-ium-3-carbonyl adenylate <=> AMP + H+ + CPD-20517 (rxn47390)
- ATP + L-Cysteine-Desulfurases + PCTMN <=> PPi + AMP + 2 H+ + Thyroglobulin-aminoacrylates + P2TMN (rxn47946)
- Anthranilyl-CoA + L-Cysteine-Desulfurases <=> CoA + anthraniloyl-PqsD (rxn48045)
- L-Cysteine-Desulfurases + Perthiols <=> C15812 + Thiols (rxn48102)
- H+ + arseno-mycothiol + L-Cysteine-Desulfurases <=> Arsenite + [mycoredoxin]-S-mycothiol-L-cysteine (rxn53625)
- Hydroxymethylbilane + L-Cysteine-Desulfurases <=> H2O + a [hydroxymethylbilane synthase] ES2 intermediate (rxn57076)
- H2O2 + L-Cysteine-Desulfurases <=> H2O + peroxiredoxin-(S-hydroxycysteine) (rxn57223)
- L-Cysteine-Desulfurases + SAMP-C-Terminal-adenylate <=> AMP + H+ + S-ubiquitinyl-UAP-E1-L-cysteine (rxn58019)
- L-Cysteine-Desulfurases + a 1H-pyrrole-2-carbonyl-[RedO prolyl-carrier protein] <=> a holo-[RedO prolyl-carrier protein] + a [RedX acyl-carrier protein]-(1H-pyrrole-2-carbonyl)-L-cysteine (rxn58050)
- L-Cysteine-Desulfurases + cytidylyl molybdenum cofactor (sulfo-dioxo) + CoxE-[CoxF-Cu+] <=> cytidylyl copper-molybdenum cofactor + a CoxE protein + a CoxF protein (rxn58138)
- GSH + Acceptor + L-Cysteine-Desulfurases <=> Donor-H2 + S-(S-glutathionyl)-L-cysteine residue (rxn58677)
- Alkyl-Hydro-Peroxides + L-Cysteine-Desulfurases <=> Alcohols + peroxiredoxin-(S-hydroxycysteine) (rxn59019)
- Arsenate + L-Cysteine-Desulfurases <=> H2O + thiarsahydroxy-[arsenate reductase] (rxn59869)
- L-Cysteine-Desulfurases + TusE-S-sulfanylcysteine <=> Persulfurated-L-cysteine-desulfurases + TusE-L-cysteine (rxn60146)
- 3-Sulfinoalanine + L-Cysteine-Desulfurases <=> L-Alanine + SoxY-Systeine-Sulfinate (rxn60304)
- H2O + S-Adenosyl-L-methionine + L-Cysteine-Desulfurases <=> L-Methionine + 3 H+ + H2S + 5'-Deoxyadenosine + Protein-formylglycine (rxn60567)